Organism: Pseudomonas aeruginosa PAO1
Location: Cytoplasmic
General function: metabolic process
Specific function: hydrolase activity

Gene Ontology:
Function: hydrolase activity
Process: metabolic process

Protein: probable esterase/deacetylase (PA2098)